Stearoyllysylphophatidylglycerol (cpd15784) in ModelSEED biochemistry

formula C48H96N2O11P, charge 1, mass 907.0

Formed in:
- ATP + L-Lysine + Phosphatidylglycerol dioctadecanoyl <=> PPi + AMP + Stearoyllysylphophatidylglycerol (rxn10327)
Consumed in:
- 0.01816 phosphatidylethanolamine ditetradecanoyl + 0.07327 phosphatidylethanolamine dihexadecanoyl + 0.02483 phosphatidylethanolamine dioctadecanoyl + 0.005699 Phosphatidylglycerol ditetradecanoyl + 0.02308 Phosphatidylglycerol dihexadecanoyl + 0.007846 Phosphatidylglycerol dioctadecanoyl + 0.05369 Diisoheptadecanoylphosphatidylethanolamine + 0.1262 Dianteisoheptadecanoylphosphatidylethanolamine + 0.008684 Diisotetradecanoylphosphatidylethanolamine + 0.1459 Diisopentadecanoylphosphatidylethanolamine + 0.2473 Dianteisopentadecanoylphosphatidylethanolamine + 0.0341 Diisohexadecanoylphosphatidylethanolamine + 0.008709 Triglucosyl-1,2 dipalmitoylglycerol + 0.002095 Triglucosyl-1,2 dimyristoylglycerol + 0.003029 Triglucosyl-1,2 distearoylglycerol + 0.006468 Triglucosyl-1,2 diisoheptadecanoylglycerol + 0.0152 Triglucosyl-1,2 dianteisoheptadecanoylglycerol + 0.001002 Triglucosyl-1,2 diisotetradecanoylglycerol + 0.0171 Triglucosyl-1,2 diisopentadecanoylglycerol + 0.02897 Triglucosyl-1,2 dianteisopentadecanoylglycerol + 0.004053 Triglucosyl-1,2 diisohexadecanoylglycerol + 0.01694 Diisoheptadecanoylphosphatidylglycerol + 0.03982 Dianteisoheptadecanoylphosphatidylglycerol + 0.002726 Diisotetradecanoylphosphatidylglycerol + 0.04589 Diisopentadecanoylphosphatidylglycerol + 0.07776 Dianteisopentadecanoylphosphatidylglycerol + 0.01074 Diisohexadecanoylphosphatidylglycerol + 0.01447 Diglucosyl-1,2 dipalmitoylglycerol + 0.003517 Diglucosyl-1,2 dimyristoylglycerol + 0.004989 Diglucosyl-1,2 distearoylglycerol + 0.0107 Diglucosyl-1,2 diisoheptadecanoylglycerol + 0.02515 Diglucosyl-1,2 dianteisoheptadecanoylglycerol + 0.001682 Diglucosyl-1,2 diisotetradecanoylglycerol + 0.02855 Diglucosyl-1,2 diisopentadecanoylglycerol + 0.04838 Diglucosyl-1,2 dianteisopentadecanoylglycerol + 0.006735 Diglucosyl-1,2 diisohexadecanoylglycerol + 0.01119 Monoglucosyl-1,2 dipalmitoylglycerol + 0.00276 Monoglucosyl-1,2 dimyristoylglycerol + 0.003807 Monoglucosyl-1,2 distearoylglycerol + 0.008216 Monoglucosyl-1,2 diisoheptadecanoylglycerol + 0.01931 Monoglucosyl-1,2 dianteisoheptadecanoylglycerol + 0.00132 Monoglucosyl-1,2 diisotetradecanoylglycerol + 0.02224 Monoglucosyl-1,2 diisopentadecanoylglycerol + 0.03768 Monoglucosyl-1,2 dianteisopentadecanoylglycerol + 0.005208 Monoglucosyl-1,2 diisohexadecanoylglycerol + 0.002845 Palmitoyllysylphophatidylglycerol + 0.0006934 Myristoyllysylphophatidylglycerol + 0.0009777 Stearoyllysylphophatidylglycerol + 0.0021 Isoheptadecanoyllysylphophatidylglycerol + 0.004935 Anteisoheptadecanoyllysylphophatidylglycerol + 0.0003316 Isotetradecanoyllysylphophatidylglycerol + 0.005621 Isopentadecanoyllysylphophatidylglycerol + 0.009523 Anteisopentadecanoyllysylphophatidylglycerol + 0.001324 Isohexadecanoyllysylphophatidylglycerol + 0.0005977 Palmitoylcardiolipin (B. subtilis) + 0.0001484 Myristoylcardiolipin (B. subtilis) + 0.0002022 Stearoylcardiolipin (B. subtilis) + 0.0004375 Isoheptadecanoylcardiolipin (B. subtilis) + 0.001028 Anteisoheptadecanoylcardiolipin (B. subtilis) + 0.001192 Isopentadecanoylcardiolipin (B. subtilis) + 0.002019 Anteisopentadecanoylcardiolipin (B. subtilis) + 0.0002781 Isohexadecanoylcardiolipin (B. subtilis) <=> Lipid composition of B. subtilis (rxn10201)
- 0.0115188 Phosphatidylglycerol ditetradecanoyl + 0.0466491 Phosphatidylglycerol dihexadecanoyl + 0.0158583 Phosphatidylglycerol dioctadecanoyl + 0.0176025 Triglucosyl-1,2 dipalmitoylglycerol + 0.00423439 Triglucosyl-1,2 dimyristoylglycerol + 0.00612218 Triglucosyl-1,2 distearoylglycerol + 0.0130731 Triglucosyl-1,2 diisoheptadecanoylglycerol + 0.0307221 Triglucosyl-1,2 dianteisoheptadecanoylglycerol + 0.00202523 Triglucosyl-1,2 diisotetradecanoylglycerol + 0.0345623 Triglucosyl-1,2 diisopentadecanoylglycerol + 0.0585539 Triglucosyl-1,2 dianteisopentadecanoylglycerol + 0.00819188 Triglucosyl-1,2 diisohexadecanoylglycerol + 0.0342389 Diisoheptadecanoylphosphatidylglycerol + 0.0804838 Dianteisoheptadecanoylphosphatidylglycerol + 0.00550976 Diisotetradecanoylphosphatidylglycerol + 0.0927524 Diisopentadecanoylphosphatidylglycerol + 0.157168 Dianteisopentadecanoylphosphatidylglycerol + 0.0217076 Diisohexadecanoylphosphatidylglycerol + 0.0292466 Diglucosyl-1,2 dipalmitoylglycerol + 0.00710852 Diglucosyl-1,2 dimyristoylglycerol + 0.0100837 Diglucosyl-1,2 distearoylglycerol + 0.0216267 Diglucosyl-1,2 diisoheptadecanoylglycerol + 0.0508329 Diglucosyl-1,2 dianteisoheptadecanoylglycerol + 0.00339964 Diglucosyl-1,2 diisotetradecanoylglycerol + 0.057705 Diglucosyl-1,2 diisopentadecanoylglycerol + 0.0977851 Diglucosyl-1,2 dianteisopentadecanoylglycerol + 0.0136127 Diglucosyl-1,2 diisohexadecanoylglycerol + 0.0226171 Monoglucosyl-1,2 dipalmitoylglycerol + 0.00557848 Monoglucosyl-1,2 dimyristoylglycerol + 0.00769467 Monoglucosyl-1,2 distearoylglycerol + 0.0166061 Monoglucosyl-1,2 diisoheptadecanoylglycerol + 0.0390292 Monoglucosyl-1,2 dianteisoheptadecanoylglycerol + 0.00266797 Monoglucosyl-1,2 diisotetradecanoylglycerol + 0.0449513 Monoglucosyl-1,2 diisopentadecanoylglycerol + 0.0761584 Monoglucosyl-1,2 dianteisopentadecanoylglycerol + 0.0105264 Monoglucosyl-1,2 diisohexadecanoylglycerol + 0.00575028 Palmitoyllysylphophatidylglycerol + 0.00140149 Myristoyllysylphophatidylglycerol + 0.00197612 Stearoyllysylphophatidylglycerol + 0.0042445 Isoheptadecanoyllysylphophatidylglycerol + 0.00997457 Anteisoheptadecanoyllysylphophatidylglycerol + 0.000670226 Isotetradecanoyllysylphophatidylglycerol + 0.0113611 Isopentadecanoyllysylphophatidylglycerol + 0.0192478 Anteisopentadecanoyllysylphophatidylglycerol + 0.00267606 Isohexadecanoyllysylphophatidylglycerol + 0.00120806 Palmitoylcardiolipin (B. subtilis) + 0.000299945 Myristoylcardiolipin (B. subtilis) + 0.000408685 Stearoylcardiolipin (B. subtilis) + 0.00088427 Isoheptadecanoylcardiolipin (B. subtilis) + 0.00207778 Anteisoheptadecanoylcardiolipin (B. subtilis) + 0.00240926 Isopentadecanoylcardiolipin (B. subtilis) + 0.00408078 Anteisopentadecanoylcardiolipin (B. subtilis) + 0.000562093 Isohexadecanoylcardiolipin (B. subtilis) <=> Lipid composition of B. subtilis (rxn13568)